MRPS18C: innate immunity interactions
Curated in InnateDB. Organism: Homo sapiens.

ZNF707 interacts with MRPS18C (physical association). anti tag coimmunoprecipitation, epithelial cell, embryonic kidney cell line, PMID 26186194